RHEA:61452: oxytetracycline + NADPH + O2 + H(+) = 11a-hydroxy-oxytetracycline + NADP(+) + H2O

Participants:
- oxytetracycline [oxytetracycline zwitterion]: CHEBI:133011; formula C22H24N2O9, charge 0; SMILES C[NH+](C)[C@@H]1C([O-])=C(C(N)=O)C(=O)[C@@]2(O)C(O)=C3C(=O)c4c(O)cccc4[C@@](C)(O)[C@H]3[C@H](O)[C@@H]12
- NADPH [NADPH(4−)]: CHEBI:57783; formula C21H26N7O17P3, charge -4; SMILES NC(=O)C1=CN([C@@H]2O[C@H](COP(=O)([O-])OP(=O)([O-])OC[C@H]3O[C@@H](n4cnc5c(N)ncnc54)[C@H](OP(=O)([O-])[O-])[C@@H]3O)[C@@H](O)[C@H]2O)C=CC1
- O2 [dioxygen]: CHEBI:15379; formula O2, charge 0; SMILES O=O
- H(+) [hydron]: CHEBI:15378; formula H, charge 1; SMILES [H+]
- 11a-hydroxy-oxytetracycline [11a-hydroxy-oxytetracycline zwitterion]: CHEBI:144646; formula C22H24N2O10, charge 0; SMILES C[NH+](C)[C@@H]1C([O-])=C(C(N)=O)C(=O)[C@@]2(O)C(=O)[C@@]3(O)C(=O)c4c(O)cccc4[C@@](C)(O)[C@H]3[C@H](O)[C@@H]12
- NADP(+) [NADP(3−)]: CHEBI:58349; formula C21H25N7O17P3, charge -3; SMILES NC(=O)c1ccc[n+]([C@@H]2O[C@H](COP(=O)([O-])OP(=O)([O-])OC[C@H]3O[C@@H](n4cnc5c(N)ncnc54)[C@H](OP(=O)([O-])[O-])[C@@H]3O)[C@@H](O)[C@H]2O)c1
- H2O [water]: CHEBI:15377; formula H2O, charge 0; SMILES O
Reaction SMILES (left to right): [H][C@@]12[C@@H](O)[C@@]3([H])/C(=C(/O)[C@]1(O)C(=O)C(C(N)=O)=C([O-])[C@H]2[NH+](C)C)C(=O)C1=C(C=CC=C1O)[C@@]3(C)O.NC(=O)C1=CN([C@@H]2O[C@H](COP(=O)([O-])OP(=O)([O-])OC[C@H]3O[C@@H](N4C=NC5=C4N=CN=C5N)[C@H](OP(=O)([O-])[O-])[C@@H]3O)[C@@H](O)[C@H]2O)C=CC1.O=O.[H+]>>[H][C@@]12[C@@H](O)[C@@]3([H])[C@](O)(C(=O)C4=C(O)C=CC=C4[C@@]3(C)O)C(=O)[C@]1(O)C(=O)C(C(N)=O)=C([O-])[C@H]2[NH+](C)C.NC(=O)C1=CC=C[N+]([C@@H]2O[C@H](COP(=O)([O-])OP(=O)([O-])OC[C@H]3O[C@@H](N4C=NC5=C4N=CN=C5N)[C@H](OP(=O)([O-])[O-])[C@@H]3O)[C@@H](O)[C@H]2O)=C1.[H]O[H]
Status: approved, chemically balanced.
Specific form of: a tetracycline + NADPH + O2 + H(+) = an 11a-hydroxytetracycline + NADP(+) + H2O (RHEA:61444)

Enzymes curated in Swiss-Prot (2 proteins, 2 organisms):
- Bacteroides thetaiotaomicron: tetX2, Flavin-dependent monooxygenase (Q93L51; experimental; PMID:15452119)
- Bacteroides fragilis: tetX, Flavin-dependent monooxygenase (Q01911; curator inference; PMID:2644186)

Literature: PMID:15452119
